MNXR134423: reaction in the MetaNetX namespace

Reaction: CO2 (MNXM13) + (2-aminoethyl)phosphonate (MNXM1692) = 2-amino-3-phosphonopropanoic acid (MNXM5455)
Mass and charge balanced.
Compounds:
- CO2 (MNXM13; chebi:16526), CO2, charge 0, SMILES O=C=O
- (2-aminoethyl)phosphonate (MNXM1692; chebi:57418), C2H8NO3P, charge 0, SMILES [NH3+]CCP(=O)([O-])O
- 2-amino-3-phosphonopropanoic acid (MNXM5455; chebi:28388), C3H8NO5P, charge 0, SMILES NC(CP(=O)(O)O)C(=O)O

The same reaction in each source database:
- ModelSEED rxn02960: CO2 + Ciliatine = H+ + Phosphonoalanine
